Organism: Homo sapiens

Complexes listed under this subunit:
1. [this subunit] x4 [PDB; PDB:3gdh, PDB:3egi]

Subunit: TGS1